C1c-C5a:*-*:C1c+C1c+O1a-C1c+C1c+O5a
KEGG reaction class RC00761 (atom-type changes at the reaction centre, the different atoms and the matched atoms)

## Substrate-product pairs
- 3-Dehydro-L-gulonate / L-Gulonate

## Reactions
- L-Gulonate + NAD+ <=> 3-Dehydro-L-gulonate + NADH + H+ (R02640)

## Pathways
- Pentose and glucuronate interconversions (rn00040)
- Metabolic pathways (rn01100)

## Orthologs
- L-gulonate 3-dehydrogenase [EC:1.1.1.45] (K13247)
